GDP-D-mannose:1-phosphatidyl-1D-myo-inositol 2-alpha-D-mannosyltransferase
KEGG reaction R12038

[Equation]
GDP-D-mannose + 1-Phosphatidyl-D-myo-inositol <=> GDP + Phosphatidyl-myo-inositol monomannoside

[Compounds]
* 1-Phosphatidyl-D-myo-inositol (C01194, C11H17O13PR2)

[Pathways]
* Lipoarabinomannan (LAM) biosynthesis (map00571)
* Metabolic pathways (map01100)

[Enzymes]
* phosphatidyl-myo-inositol alpha-mannosyltransferase (EC 2.4.1.345)

[Orthologs]
* phosphatidyl-myo-inositol alpha-mannosyltransferase (pimA, K08256)

[Comment]
* Same as: R11702
